Regulated entity: SWI/SNF complex
Type: complex
Organism: Homo sapiens
Identifier: SIGNOR-C92
Members: ARID1A, ACTL6A, SMARCA4, SMARCB1, ARID2, ARID1B, SMARCC2, SMARCC1, SMARCE1, SMARCD1

Curated causal relations that act on it:
1. ADNP (Activity-dependent neuroprotector homeobox protein) up-regulates the quantity of SWI/SNF complex (complex) by binding.
  Evidence (PMID 17878164; Homo sapiens, HEK-293 cell): ADNP Co-precipitates with the SWI/SNF Complex through ADNP C-terminal Interaction. Down-regulation of ADNP by shRNA resulted in morphological changes that are in line with the fact that ADNP contains a homeodomain profile (2) and with the SWI/SNF complex function that is associated with cellular differentiation. Our results suggest that ADNP functionality plays a role in these changes.
2. CIC (Protein capicua homolog) up-regulates the activity of SWI/SNF complex (complex) by binding.
  Evidence (PMID 32229723; Mus musculus, brain): Mechanistically, we demonstrated that CIC represses VGF expression by tethering SIN3-HDAC to form a transcriptional corepressor complex. Mass spectrometry analysis of CIC-interacting proteins further identified the BRG1-containing mSWI/SNF complex whose function is necessary for transcriptional repression by CIC. CIC interacts with mSWI/SNF complex during neurogenesis. CIC tethers SIN3-HDAC corepressor complex and mSWI/SNF complex to VGF promoter during neurogenesis.
3. DPF2 (Zinc finger protein ubi-d4) up-regulates the activity of SWI/SNF complex (complex) by binding.
  Evidence (PMID 20460684; Homo sapiens, HEK-293 cell): Our current findings indicate that REQ is a novel adaptor protein that links the Brm-type SWI/SNF complex and RelB/p52 and operates at the most downstream stages of the noncanonical NF-κB pathway.
4. MYOD1 (Myoblast determination protein 1) up-regulates SWI/SNF complex (complex) by binding.
  Evidence (PMID 17194702; Homo sapiens, skeletal muscle): Myod targets brg1 to the myogenin promoter during the initiation of myogenesis in tissue culture models for skeletal muscle differentiation /initiation of myogenin transcription is dependent upon myod, the pbx homeodomain factor, and swi/snf chromatin-remodeling enzymes
5. MYOG (Myogenin) up-regulates SWI/SNF complex (complex) by binding.
  Evidence (PMID 17194702; Homo sapiens, skeletal muscle): Upon the expression of myogenin, myogenin, mef2d, and brg1 localize to the myogenin promoter to maintain myogenin expression./ Swi/snf chromatin-remodeling activity is required for myogenin expression in differentiated skeletal muscle
6. ACTL6A (Actin-like protein 6A) is a component of SWI/SNF complex (complex).
  Evidence (PMID 15627498; Homo sapiens): We discuss recent insights in the functional differences between two evolutionary conserved subclasses of swi/snf-related chromatin remodeling factors. Onesubfamily comprises yeast swi/snf, fly bap and mammalian baf, whereas the other subfamily includes yeast rsc, fly pbap andmammalian pbaf. We review the subunit composition, conserved protein modules and biological functions of each of these subclasses ofswi/snf remodelers.
7. ARID1A (AT-rich interactive domain-containing protein 1A) is a component of SWI/SNF complex (complex).
  Evidence (PMID 15627498; Homo sapiens): We discuss recent insights in the functional differences between two evolutionary conserved subclasses of swi/snf-related chromatin remodeling factors. Onesubfamily comprises yeast swi/snf, fly bap and mammalian baf, whereas the other subfamily includes yeast rsc, fly pbap andmammalian pbaf. We review the subunit composition, conserved protein modules and biological functions of each of these subclasses ofswi/snf remodelers.
8. ARID1B (AT-rich interactive domain-containing protein 1B) is a component of SWI/SNF complex (complex).
  Evidence (PMID 15627498; Homo sapiens): We discuss recent insights in the functional differences between two evolutionary conserved subclasses of swi/snf-related chromatin remodeling factors. Onesubfamily comprises yeast swi/snf, fly bap and mammalian baf, whereas the other subfamily includes yeast rsc, fly pbap andmammalian pbaf. We review the subunit composition, conserved protein modules and biological functions of each of these subclasses ofswi/snf remodelers.
9. ARID2 (AT-rich interactive domain-containing protein 2) is a component of SWI/SNF complex (complex).
  Evidence (PMID 15627498; Homo sapiens): We discuss recent insights in the functional differences between two evolutionary conserved subclasses of swi/snf-related chromatin remodeling factors. Onesubfamily comprises yeast swi/snf, fly bap and mammalian baf, whereas the other subfamily includes yeast rsc, fly pbap andmammalian pbaf. We review the subunit composition, conserved protein modules and biological functions of each of these subclasses ofswi/snf remodelers.
10. SMARCA4 (SWI/SNF-related matrix-associated actin-dependent regulator of chromatin subfamily A member 4) is a component of SWI/SNF complex (complex).
  Evidence (PMID 15627498; Homo sapiens): We discuss recent insights in the functional differences between two evolutionary conserved subclasses of swi/snf-related chromatin remodeling factors. Onesubfamily comprises yeast swi/snf, fly bap and mammalian baf, whereas the other subfamily includes yeast rsc, fly pbap andmammalian pbaf. We review the subunit composition, conserved protein modules and biological functions of each of these subclasses ofswi/snf remodelers.
11. SMARCB1 (SWI/SNF-related matrix-associated actin-dependent regulator of chromatin subfamily B member 1) is a component of SWI/SNF complex (complex).
  Evidence (PMID 15627498; Homo sapiens): We discuss recent insights in the functional differences between two evolutionary conserved subclasses of swi/snf-related chromatin remodeling factors. Onesubfamily comprises yeast swi/snf, fly bap and mammalian baf, whereas the other subfamily includes yeast rsc, fly pbap andmammalian pbaf. We review the subunit composition, conserved protein modules and biological functions of each of these subclasses ofswi/snf remodelers.
12. SMARCC1 (SWI/SNF complex subunit SMARCC1) is a component of SWI/SNF complex (complex).
  Evidence (PMID 15627498; Homo sapiens): We discuss recent insights in the functional differences between two evolutionary conserved subclasses of swi/snf-related chromatin remodeling factors. Onesubfamily comprises yeast swi/snf, fly bap and mammalian baf, whereas the other subfamily includes yeast rsc, fly pbap andmammalian pbaf. We review the subunit composition, conserved protein modules and biological functions of each of these subclasses ofswi/snf remodelers.
13. SMARCC2 (SWI/SNF complex subunit SMARCC2) is a component of SWI/SNF complex (complex).
  Evidence (PMID 15627498; Homo sapiens): We discuss recent insights in the functional differences between two evolutionary conserved subclasses of swi/snf-related chromatin remodeling factors. Onesubfamily comprises yeast swi/snf, fly bap and mammalian baf, whereas the other subfamily includes yeast rsc, fly pbap andmammalian pbaf. We review the subunit composition, conserved protein modules and biological functions of each of these subclasses ofswi/snf remodelers.
14. SMARCD1 (SWI/SNF-related matrix-associated actin-dependent regulator of chromatin subfamily D member 1) is a component of SWI/SNF complex (complex).
  Evidence (PMID 15627498; Homo sapiens): We discuss recent insights in the functional differences between two evolutionary conserved subclasses of swi/snf-related chromatin remodeling factors. Onesubfamily comprises yeast swi/snf, fly bap and mammalian baf, whereas the other subfamily includes yeast rsc, fly pbap andmammalian pbaf. We review the subunit composition, conserved protein modules and biological functions of each of these subclasses ofswi/snf remodelers.
15. SMARCE1 (SWI/SNF-related matrix-associated actin-dependent regulator of chromatin subfamily E member 1) is a component of SWI/SNF complex (complex).
  Evidence (PMID 15627498; Homo sapiens): We discuss recent insights in the functional differences between two evolutionary conserved subclasses of swi/snf-related chromatin remodeling factors. Onesubfamily comprises yeast swi/snf, fly bap and mammalian baf, whereas the other subfamily includes yeast rsc, fly pbap andmammalian pbaf. We review the subunit composition, conserved protein modules and biological functions of each of these subclasses ofswi/snf remodelers.